# ADA2, Ada2p (Saccharomyces cerevisiae S288c)

Lipid-related gene in the LIPID MAPS Proteome Database (LMP007335). Gene ID 852059. UniProt Q02336.

Synonyms: SWI8
Function: Functions as component of the transcription regulatory histone acetylation (HAT) complexes SAGA, SALSA and ADA. SAGA is involved in RNA polymerase II-dependent transcriptional regulation of approximately 10% of yeast genes. At the promoters, SAGA is required for recruitment of the basal transcription machinery. It influences RNA polymerase II transcriptional activity through different activities such as TBP interaction (SPT3, SPT8 and SPT20) and promoter selectivity, interaction with transcription activators (GCN5, ADA2, ADA3 and TRA1), and chromatin modification through histone acetylation (GCN5) and deubiquitination (UBP8). SAGA acetylates nucleosomal histone H3 to some extent (to form H3K9ac, H3K14ac, H3K18ac and H3K23ac). SAGA interacts with DNA via upstream activating sequences (UASs). SALSA, an altered form of SAGA, may be involved in positive transcriptional regulation. SLIK is proposed to have partly overlapping functions with SAGA. It preferentially acetylates methylated histone H3, at least after activation at the GAL1-10 locus. ADA preferentially acetylates nucleosomal histones H3 (to form H3K14ac and H3K18ac) and H2B. {ECO:0000269 PubMed:10026213}.
Similarity: Contains 1 SANT domain. {ECO:0000255 PROSITE- ProRule:PRU00624}.
Similarity: Contains 1 SWIRM domain. {ECO:0000255 PROSITE- ProRule:PRU00247}.
Similarity: Contains 1 ZZ-type zinc finger. {ECO:0000255 PROSITE- ProRule:PRU00228}.
Subcellular Location: Nucleus.
Subunit: Component of the 1.8 MDa SAGA complex, which consists of at least of TRA1, CHD1, SPT7, TAF5, ADA3, SGF73, SPT20/ADA5, SPT8, TAF12, TAF6, HFI1/ADA1, UBP8, GCN5, ADA2, SPT3, SGF29, TAF10, TAF9, SGF11 and SUS1. TAF5, TAF6, TAF9, TAF19, TAF12 and ADA1 seem to be present in 2 copies. SAGA is built of 5 distinct domains with specialized functions. Domain I (containing TRA1) probably represents the activator interaction surface. Domain II (containing TAF5 and TAF6, and probably TAF9 and TAF10), domain III (containing GCN5, TAF10, SPT7, TAF5 and ADA1, and probably ADA2, ADA3 and TAF12), and domain IV (containing HFI1/ADA1 and TAF6, and probably TAF9) are believed to play primarily an architectural role. Domain III also harbors the HAT activity. Domain V (containing SPT3 and SPT20, and probably SPT8) represents the TBP-interacting module, which may be associated transiently with SAGA. Component of the SALSA complex, which consists of at least TRA1, SPT7 (C-terminal truncated form), TAF5, ADA3, SPT20, TAF12, TAF6, HFI1, GCN5, ADA2 and SPT3. Component of the SLIK complex, which consists of at least TRA1, CHD1, SPT7, TAF5, ADA3, SPT20, RTG2, TAF12, TAF6, HFI1, UBP8, GCN5, ADA2, SPT3, SGF29, TAF10 and TAF9. Component of the ADA/GCN5 complex that consists of HFI1/ADA1, ADA2, ADA3, SPT20/ADA5 and GCN5 and is probably a subcomplex of SAGA. Component of the 0.8 MDa ADA complex, which at least consists of ADA2, ADA3, AHC1 and GCN5. ADA2 interacts with GCN5. {ECO:0000269 PubMed:10490601, ECO:0000269 PubMed:12186975, ECO:0000269 PubMed:12446794, ECO:0000269 PubMed:15647753, ECO:0000269 PubMed:7957049, ECO:0000269 PubMed:9154821, ECO:0000269 PubMed:9674426, ECO:0000269 PubMed:9885573}.
GO function: DNA binding (IEA); chromatin binding (IDA); phosphatidylserine binding (IDA); transcription coactivator activity (IDA); zinc ion binding (IEA)
GO process: chromatin modification (IDA); chromatin silencing at rDNA (IMP); chromatin silencing at telomere (IMP); histone acetylation (IDA); positive regulation of histone acetylation (IMP); regulation of transcription from RNA polymerase II promoter (IMP); transcription, DNA-templated (IEA)
GO component: SAGA complex (IDA); SLIK (SAGA-like) complex (IDA); Ada2/Gcn5/Ada3 transcription activator complex (IDA)
Domains: Homeodomain-like; SANT domain; SANT/Myb domain; SWIRM domain; Transcriptional adaptor 2; Zinc finger, ZZ-type